Map: Autophagy (viruses and bacteria)
KEGG network variation map nt06128, Homo sapiens
Category: Pathway view; Viral and bacterial infections

[Members]
* Autophagy-vesicle nucleation/elongation/maturation, mTORC1-PI3KC3-C1 (N00155): mTORC1 -> ULK1_complex -> PI3KC3-C1
* KSHV vBCL2 to autophagy-vesicle nucleation (N00177): vBCL2 -| (BECN1+PIK3C3+ATG14)
* Autophagy-vesicle nucleation/elongation/maturation, LC3-II formation (N00156): LC3 -- ATG4 >> ATG7 >> ATG3 >> (ATG12+ATG5+ATG16L1) -> LC3-II
* KSHV vFLIP to autophagy-vesicle elongation (N00176): vFLIP -| ATG3
* Shigella IcsP to Autophagy-vesicle elongation (N01284): IcsP -| C3 == ATG16L
